# protriptyline
Type: synthetic organic, approved drug

Targets:
NET [SLC6A2] (inhibitor, inhibition, selective; pKi 8.2; human; PMID 18983139)
NET [SLC6A2] (inhibitor, inhibition, selective; pIC50 8.8; human; PMID 22420844)
NET [SLC6A2] (inhibitor, inhibition, selective; pKd 8.9; human; PMID 9537821)
SERT [SLC6A4] (inhibitor, inhibition, selective; pKd 7.7; human; PMID 9537821)